Cellular iron processing
Iron and Porphyrin Trafficking in Heme Biogenesis. Iman J. Schultz, et al. J Biol Chem. 2010 Aug 27;285(35):26753-26759. PMC2930673, F1

Cellular iron processing. Ferric iron (Fe3+) bound to Tf is taken up by cells through TfR1. The TfR1-Tf complex is internalized through endocytosis. The endosomal matrix is acidified by an ATPase proton pump, which allows dissociation of Tf and Fe3+ from TfR1. The ferric iron is reduced to Fe2+ by the STEAP family of proteins, and it can now be exported to the cytosol by DMT1. Ferrous iron can be delivered to ferritin for storage by the iron chaperone PCBP1. The larger part of iron will be transported to the mitochondrion for heme and FeS cluster synthesis. How iron is delivered to mitochondria is largely unknown. In erythrocytes, mitochondrial iron import is mediated by MFRN1 complexed with ABCB10. The MFRN1 paralog, MFRN2, is thought to import iron into mitochondria of non-erythroid cells, whether or not complexed with ABCB transporters. Factors involved in mitochondrial export of heme remain to be elucidated, whereas ABCB7 is thought to export a yet undefined component “X” needed for cytosolic FeS cluster assembly. After delivery of iron, TfR1 and Tf are recycled back to the cell surface, a pathway in which SEC15L1 plays an important role. mFerritin, mitochondrial ferritin.

Text mining of the figure suggests these Homo sapiens genes: TF, ABCB7, ABCB10, FES, PCBP1
